# ISCA2
Type: protein
Organism: Homo sapiens
Identifier: Q86U28
Protein name: Iron-sulfur cluster assembly 2 homolog, mitochondrial

Targets:
1. ISCA2 is a component of ISCA1-ISCA2 mitochondrial iron-sulfur protein assembly complex (complex). PMID 25347204
2. ISCA2 is a component of ISCA2-IBA57 mitochondrial iron-sulfur protein assembly complex (complex). PMID 31831856